Organism: Staphylococcaceae
Source: RegPrecise 3
Regulator type: Transcription factor
Regulation mode: repressor
Genomes: Staphylococcus aureus subsp. aureus N315 (3 genes); Staphylococcus epidermidis ATCC 12228 (3 genes); Staphylococcus haemolyticus JCSC1435 (3 genes); Staphylococcus saprophyticus subsp. saprophyticus ATCC 15305 (3 genes); Staphylococcus carnosus subsp. carnosus TM300 (3 genes); Macrococcus caseolyticus JCSC5402 (3 genes); Staphylococcus capitis SK14 (3 genes)
Most common sites: TGGGTGTTTGTGATTGTTTT, TGATTGTTTTTGGTAATTTA, TGGTAATTTATGATTGAAAA, TGATTGTTTTTGATTGAAAA, TGGAAGATTTTGATTGAAAT, TGAATGTTTTTGATTGTTTT

Regulated gene orthologs, most conserved first:
- fruR (Transcriptional repressor of the fructose operon, DeoR family): 7 of 7 genomes (SA0653, SE0470, SH2196, SSP2019, Sca_0346, MCCL_0452, STACA0001_0331)
- fruB (1-phosphofructokinase (EC 2.7.1.56)): 7 of 7 genomes (SA0654, SE0471, SH2195, SSP2018, Sca_0347, MCCL_0453, STACA0001_0330)
- fruA (PTS system, fructose-specific IIA component (EC 2.7.1.69) / PTS system, fructose-specific IIB component (EC 2.7.1.69) / PTS system, fructose-specific IIC component (EC 2.7.1.69)): 7 of 7 genomes (SA0655, SE0472, SH2194, SSP2017, Sca_0348, MCCL_0454, STACA0001_0329)

Regulog: FruR - Staphylococcaceae
Biological process: Fructose utilization
Effector: Fructose-6-phosphate
Regulator family: DeoR
